Left side:
- a 5'-end (5'-triphosphoguanosine)-ribonucleoside in snRNA: GENERIC:19098; reactive part a 5'-(5'-triphosphoguanosine)-ribonucleoside residue (CHEBI:167617)
- S-adenosyl-L-methionine [S-adenosyl-L-methionine zwitterion]: CHEBI:59789; formula C15H23N6O5S, charge 1; SMILES C[S+](CC[C@H]([NH3+])C(=O)[O-])C[C@H]1O[C@@H](n2cnc3c(N)ncnc32)[C@H](O)[C@@H]1O
Right side:
- a 5'-end (N(7)-methyl 5'-triphosphoguanosine)-ribonucleoside in snRNA: GENERIC:19085; reactive part a 5'-(N(7)-methyl 5'-triphosphoguanosine)-ribonucleoside residue (CHEBI:156461)
- S-adenosyl-L-homocysteine [S-adenosyl-L-homocysteine zwitterion]: CHEBI:57856; formula C14H20N6O5S, charge 0; SMILES Nc1ncnc2c1ncn2[C@@H]1O[C@H](CSCC[C@H]([NH3+])C(=O)[O-])[C@@H](O)[C@H]1O
Reaction SMILES (left to right): *O[C@H]1[C@@H](O)[C@H](*)O[C@@H]1COP(=O)([O-])OP(=O)([O-])OP(=O)([O-])OC[C@H]1O[C@@H](N2C=NC3=C2N=C(N)NC3=O)[C@H](O)[C@@H]1O.C[S+](CC[C@H]([NH3+])C(=O)[O-])C[C@H]1O[C@@H](N2C=NC3=C2N=CN=C3N)[C@H](O)[C@@H]1O>>*O[C@H]1[C@@H](O)[C@H](*)O[C@@H]1COP(=O)([O-])OP(=O)([O-])OP(=O)([O-])OC[C@H]1O[C@@H](N2C=[N+](C)C3=C2N=C(N)NC3=O)[C@H](O)[C@@H]1O.NC1=NC=NC2=C1N=CN2[C@@H]1O[C@H](CSCC[C@H]([NH3+])C(=O)[O-])[C@@H](O)[C@H]1O
Status: approved, chemically balanced.

Literature: PMID:15590684

These participants make up RHEA:78511: a 5'-end (5'-triphosphoguanosine)-ribonucleoside in snRNA + S-adenosyl-L-methionine = a 5'-end (N(7)-methyl 5'-triphosphoguanosine)-ribonucleoside in snRNA + S-adenosyl-L-homocysteine
